PMID: 24103036 IBSP Hsap
Organism: Homo sapiens
Type: Gene Ontology causal activity model

Activities:
1. structural molecule activity, enabled by IBSP [direct assay: PMID 24103036]

Gene products: IBSP